Bromobenzene-3,4-dihydrodiol
KEGG compound C14844
Also called: 4-Bromo-3,5-cyclohexadiene-1,2-diol

Properties
- Formula: C6H7BrO2
- Exact mass: 189.9629
- Mol weight: 191.02

Reactions
- Bromobenzene-3,4-oxide + H2O <=> Bromobenzene-3,4-dihydrodiol (R07071, EC 3.3.2.9)
- Bromobenzene-3,4-dihydrodiol <=> 4-Bromocatechol (R07078)

Pathways
- Metabolism of xenobiotics by cytochrome P450 (map00980)

Cross-references
- CAS: 82683-93-0
- PubChem: 17395842
- ChEBI: 34588
- J-GLOBAL: J2.790.487D
